MNXR154272: Acyl-CoA: diacylglycerol acyltransferase (16:1(9Z)/20:5(5Z,8Z,11Z,14Z,17Z)/20:5(5Z,8Z,11Z,14Z,17Z))

Reaction: 1,2-Diacyl-sn-glycerol(16:1(9Z)/20:5(5Z,8Z,11Z,14Z,17Z)) (MNXM1091529) + (5Z,8Z,11Z,14Z,17Z)-eicosapentaenoyl-CoA (MNXM1105681) = Triacylglycerol (16:1(9Z)/20:5(5Z,8Z,11Z,14Z,17Z)/20:5(5Z,8Z,11Z,14Z,17Z)) (MNXM1094210) + CoA (MNXM727276)
Not balanced or not checked.
Compounds:
- 1,2-Diacyl-sn-glycerol(16:1(9Z)/20:5(5Z,8Z,11Z,14Z,17Z)) (MNXM1091529; biggM:12dgr1619Z205n3)
- (5Z,8Z,11Z,14Z,17Z)-eicosapentaenoyl-CoA (MNXM1105681; chebi:73862), C41H60N7O17P3S, charge -4, SMILES CC/C=C\C/C=C\C/C=C\C/C=C\C/C=C\CCCC(=O)SCCNC(=O)CCNC(=O)[C@H](O)C(C)(C)COP(=O)([O-])OP(=O)([O-])OC[C@H]1O[C@@H](N2C=NC3=C2N=CN=C3N)[C@H](O)[C@@H]1OP(=O)([O-])[O-]
- Triacylglycerol (16:1(9Z)/20:5(5Z,8Z,11Z,14Z,17Z)/20:5(5Z,8Z,11Z,14Z,17Z)) (MNXM1094210; biggM:tag1619Z205n3205n3)
- CoA (MNXM727276; chebi:57287), C21H32N7O16P3S, charge -4, SMILES CC(C)(COP(=O)([O-])OP(=O)([O-])OC[C@H]1O[C@@H](N2C=NC3=C2N=CN=C3N)[C@H](O)[C@@H]1OP(=O)([O-])[O-])[C@@H](O)C(=O)NCCC(=O)NCCS

The same reaction in each source database:
- BiGG ACOADAGAT_HDE_EPA_EPA_c (Acyl-CoA: diacylglycerol acyltransferase (16:1(9Z)/20:5(5Z,8Z,11Z,14Z,17Z)/20:5(5Z,8Z,11Z,14Z,17Z))): Coenzyme A + Triacylglycerol (16:1(9Z)/20:5(5Z,8Z,11Z,14Z,17Z)/20:5(5Z,8Z,11Z,14Z,17Z)) = Timnodonyl coenzyme A + 1,2-Diacyl-sn-glycerol(16:1(9Z)/20:5(5Z,8Z,11Z,14Z,17Z))
